# cytosolic malate dehydrogenase (Malate dehydrogenase, cytoplasmic, MDH2, UniProt P22133)

Organism: Saccharomyces cerevisiae S288C
EC: 1.1.1.37

## Function
The isoenzyme MDH2 may function primarily in the glyoxylate cycle.

## Reactions catalysed
L-Malic acid + NAD => Hydrogen Ion + NADH + Oxalacetic acid